Compound: SB 243213
KEGG compound C11743

[Properties]
  Formula: C22H19F3N4O2
  Exact mass: 428.1460
  Mol weight: 428.41

[Cross-references]
  PubChem: 13908
  ChEBI: 8980
  NIKKAJI: J1.079.946E
